Peptidoglycan biosynthesis in Unknown prokaryotic organism

Class: Cell wall biogenesis

Member: Peptidoglycan editing factor PgeF, gene pgeF, UniProt Q1EIR0, EC 3.5.-.-, 1.10.3.-
  Cofactors: Cu cation
  Location: Cytoplasm
  Function: Proofreading amidase that contributes to the maintenance of cell wall composition and integrity (By similarity). It prevents the mis-incorporation of both L-serine and glycine containing precursors into the peptidoglycan (PG) sacculi (By similarity). Acts by hydrolyzing UDP-N-acetylmuramoyl-L-serine (UDP-MurNAc-L-Ser) to release L-serine and UDP-N-acetylmuramoyl-glycine (UDP-MurNAc-Gly) to release glycine, thereby preventing the mis-incorporation of these amino acids into the PG and ensuring that only the correct PG precursor, UDP-MurNAc-L-Ala, is incorporated (By similarity).
  Function: Also acts in vitro as a multicopper oxidase able to oxidize a wide variety of polyphenols and related compounds (PubMed:16740638). Displays substrate preference as follows: syringaldazine > 2,6-dimethoxyphenol > veratryl alcohol > guaiacol > tetramethylbenzidine > 4-methoxybenzyl alcohol > 2,2'-azino-bis(3-ethylbenzthiazoline-6-sulfonic acid) (ABTS) >> phenol red > 1-hydroxybenzotriazole (PubMed:16740638). Cannot use 3,4-dimetoxybenzyl alcohol and violuric acid as substrates (PubMed:16740638). As this enzyme is derived from a rumen microbial community, it may have a role in the digestion of complex plant materials such as ryegrass lignin (PubMed:16740638).
  Evidence for the pathway: by similarity
